A compound

Properties:
Formula: C13H21O3PS
Exact mass: 288.0949
Mol weight: 288.3428

Classification:
Pesticides > Pesticides > Fungicides > Organophosphorus fungicides

Name of this compound: Iprobenfos
KEGG compound C15230
Also called: IBP; Kitazin P; S-Benzyl O,O-diisopropyl phosphorothioate

Cross-references:
CAS: 26087-47-8
PubChem: 17396227
ChEBI: 79737
NIKKAJI: J1.878C
